Organism: Salmonella newport (strain SL254)

Sub-pathway: 4-amino-4-deoxy-alpha-L-arabinose undecaprenyl phosphate from UDP-4-deoxy-4-formamido-beta-L-arabinose and undecaprenyl phosphate
Step 1 of 2: Undecaprenyl-phosphate 4-deoxy-4-formamido-L-arabinose transferase, gene arnC (SNSL254_A2483), UniProt B4SYX0, EC 2.4.2.53
  UDP-4-deoxy-4-formamido-beta-L-arabinose + di-trans,octa-cis-undecaprenyl phosphate = 4-deoxy-4-formamido-alpha-L-arabinopyranosyl di-trans,octa-cis-undecaprenyl phosphate + UDP [RHEA:27722]
  Location: Cell inner membrane; Multi-pass membrane protein
  Function: Catalyzes the transfer of 4-deoxy-4-formamido-L-arabinose from UDP to undecaprenyl phosphate. The modified arabinose is attached to lipid A and is required for resistance to polymyxin and cationic antimicrobial peptides.
  Evidence for the pathway: by sequence model
Step 2 of 2: Probable 4-deoxy-4-formamido-L-arabinose-phosphoundecaprenol deformylase ArnD, gene arnD (SNSL254_A2485), UniProt B4SYX2, EC 3.5.1.n3
  4-deoxy-4-formamido-alpha-L-arabinopyranosyl di-trans,octa-cis-undecaprenyl phosphate + H2O = 4-amino-4-deoxy-alpha-L-arabinopyranosyl di-trans,octa-cis-undecaprenyl phosphate + formate [RHEA:27734]
  Function: Catalyzes the deformylation of 4-deoxy-4-formamido-L-arabinose-phosphoundecaprenol to 4-amino-4-deoxy-L-arabinose-phosphoundecaprenol. The modified arabinose is attached to lipid A and is required for resistance to polymyxin and cationic antimicrobial peptides.
  Evidence for the pathway: by sequence model

Pathway: 4-amino-4-deoxy-alpha-L-arabinose undecaprenyl phosphate biosynthesis (glycolipid biosynthesis) in Salmonella newport (strain SL254).
